A human signalling or metabolic network element (an asterisk marks a variant)

Definition:
(vCCL1,vCCL2) -> CCR8

Steps:
1. (vCCL1,vCCL2) (K6, K4) activates CCR8.

Perturbants:
  K21659 (vCCL1)  K6; KSHV protein K6
  K21657 (vCCL2)  K4; KSHV macrophage inflammatory protein 2

Genes:
  CCR8; C-C motif chemokine receptor 8 (GeneID 1237)

This network is KSHV vCCL1/2 to CCR8 signaling.
KEGG network element N01220, Homo sapiens
Type: Pathogen

Network maps:
  Cytokine-cytokine receptor interaction (viruses) (nt06150)

Pathways:
  Viral protein interaction with cytokine and cytokine receptor (hsa04061)

Diseases:
  Kaposi sarcoma (H00041)

References:
  Pontejo SM and Murphy PM. Chemokines encoded by herpesviruses. J Leukoc Biol 102:1199-1217 (2017) doi:10.1189/jlb.4RU0417-145RR
  de Munnik SM et al. Modulation of cellular signaling by herpesvirus-encoded G protein-coupled receptors. Front Pharmacol 6:40 (2015) doi:10.3389/fphar.2015.00040
